# 2AG (made or released through DAGLA)
Organism: Homo sapiens

Receptors in cell-cell communication lists:
CNR1 (Cannabinoid receptor 1): listed by CellChatDB v2; 2-AG signalling; non-protein signaling; PMID 15115777
CNR2 (Cannabinoid receptor 2): listed by CellChatDB v2; 2-AG signalling; non-protein signaling; PMID 15115778
GPR55 (G protein-coupled receptor 55): listed by CellChatDB v2; 2-AG signalling; non-protein signaling; PMID 20298715